Pathway figure: New metabolic trait in an acetogen: Mixed acid fermentation of fructose in a methylene‐tetrahydrofolate reductase mutant of Acetobacterium woodii
Paper: A new metabolic trait in an acetogen: Mixed acid fermentation of fructose in a methylene‐tetrahydrofolate reductase mutant of Acetobacterium woodii . Jimyung Moon, et al. Environ Microbiol Rep. 2023 Oct;15(5):339-351. PMC10472528, F5

Caption: Biochemistry and bioenergetics of mixed acid fermentation from fructose in the ΔmetVF mutant of Acetobacterium woodii. ADH, alcohol dehydrogenase; ALDH, aldehyde dehydrogenase; Fd, ferredoxin; HDCR, H2‐dependent CO2 reductase; HydABC, electron‐bifurcating hydrogenase; Lct/EtfAB, electron‐bifurcating lactate dehydrogenase; PFL, pyruvate:formate lyase; PFOR, pyruvate:ferredoxin oxidoreductase. The stoichiometry of the ATP synthase is 3.3 Na+/ATP (Matthies et al., ) and for the Rnf complex a stoichiometry of 2 Na+/2 e− is assumed. The involvement of the PFL pathway (in grey) seems unlikely. For further explanations, see text.
